Curated chemical-gene interactions, Comparative Toxicogenomics Database
Organism: Drosophila melanogaster

The compound results in increased expression of mRNA:
- APC7, borr, Caf1-55, Cdk1, Cdk2, Chrac-14, Cks30A, Claspin, CycB, CycE, dgt6, dpa, Fancd2, fs(1)Ya, gammaTub37C, gnu, htt, lok, Mcm2, Mcm5, Mcm6, Mcm7, Ndc80, Nnf1b, PCNA, Pif1, plu, png, PolA1, PolA2, PolD2, Prim2, RecQ4, RfC4, RPA2, stg (PMID 32347502)

Effects on cell and tissue processes:
- the compound results in increased hemocyte proliferation, in Blood (PMID 32347502)

Compound: bisphenol A diglycidyl ether (MeSH C019273)
